SynGO synapse annotation of Rgs7
GO-CAM causal activity model. Organism: Mus musculus.
Rationale: Fig.1: "RGS7 and R7BP modulate GABABR-GIRK signaling in cultured hippocampal neurons" Fig.2: "Timing and sensitivity of GABABR-GIRK signaling is differentially controlled by RGS7 and R7BP" Fig.3: "Changing the ratio of Gβγ to an effector affects response deactivation lag in a reconstituted system" [Fig.4: "Change in subcellular localization of RGS7 in the hippocampus of the R7bp-/- mice"] Fig.5: "Altered intrinsic excitability and excitatory transmission in CA1 hippocampal neurons from Rgs7-/- mice" Fig.6: "RGS7 ablation disrupts hippocampal synaptic plasticity" [Fig.7: "RGS ablation affects hippocampal-dependent learning and memory"] Summary: - RGS7 and R7BP modulate the activity of GABABR and regulate its signaling via G-proteins to the G-protein activated ion channel GRIK. This in turn influences the postsynaptic excytability and ultimately influences LTP induction. The site of action for RGS7 and R7BP is postsynaptic as concluded by the authors: "There were no significant differences in either amplitudes or frequencies of sEPSC events between Rgs7-/- and wild-type neurons (Figure 5F-G). These observations indicate that excitatory input into CA1 pyramidal neurons is unchanged by elimination of RGS7 and suggest that the observed decrease in neuronal excitability is caused by changes in the intrinsic membrane properties of CA1 neurons, likely stemming from enhanced activity of the postsynaptic GIRK channel." - The mechanism by which RGS7 and R7BP reglate the activity is via the clearance of active G-proteins that were produced by the activated GABABR.. Experimental description: - "The generation of Rgs6-/- (Posokhova et al., 2010), Rgs7-/- (Cao et al., 2012), R7bp-/- (Anderson et al., 2007) mice were described earlier. "

Annotated activities:
1. activity of Rgs7 [PMID 24755289]
   part of: regulation of postsynaptic membrane potential (occurs in glutamatergic synapse (part of hippocampal formation)) [PMID 24755289]

Gene products: Rgs7